A lipid-related gene of Danio rerio (LIPID MAPS Proteome Database).

EC Number: 4.1.3.4
Catalytic Activity: (S)-3-hydroxy-3-methylglutaryl-CoA = acetyl- CoA + acetoacetate.
Cofactor: Name=a divalent metal cation; Xref=ChEBI:CHEBI:60240; Evidence={ECO:0000250}; Note=Divalent metal cations. {ECO:0000250};
Function: Non-mitochondrial 3-hydroxymethyl-3-methylglutaryl-CoA lyase that catalyzes a cation-dependent cleavage of (S)-3-hydroxy- 3-methylglutaryl-CoA into acetyl-CoA and acetoacetate, a key step in ketogenesis, the products of which support energy production in nonhepatic animal tissues. {ECO:0000250}.
Pathway: Metabolic intermediate metabolism; (S)-3-hydroxy-3- methylglutaryl-CoA degradation; acetoacetate from (S)-3-hydroxy-3- methylglutaryl-CoA: step 1/1.
Similarity: Belongs to the HMG-CoA lyase family. {ECO:0000305}.
Subcellular Location: Cytoplasm, cytosol {ECO:0000250}. Endoplasmic reticulum membrane {ECO:0000250}; Peripheral membrane protein {ECO:0000250}.
GO function: hydroxymethylglutaryl-CoA lyase activity (ISS); metal ion binding (ISS)
GO process: ketone body biosynthetic process (ISS)
GO component: cytosol (ISS); endoplasmic reticulum (ISS); membrane (ISS); perinuclear region of cytoplasm (ISS)
Domains: Aldolase-type TIM barrel; Pyruvate carboxyltransferase

Name of this entry: hmgcll1, 3-hydroxymethyl-3-methylglutaryl-CoA lyase-like 1 (Danio rerio).